Pathway figure: Therapeutic potential of monomethyl fumarate and aluminum ion combination in alleviating inflammation and oxidative stress in psoriasis
Paper: Therapeutic potential of monomethyl fumarate and aluminum ion combination in alleviating inflammation and oxidative stress in psoriasis. Hang Han, et al. Redox Biol. 2025 Feb;79(NA). PMC11750270, F8
Candidate Homo sapiens genes, from OCR of the figure and alias matching: KEAP1, MICE, MAF, NQO1

Caption: Schematic representation of MMFAL in ameliorating psoriasis by inhibiting inflammation and oxidative stress via the Nrf2/NF-κB signaling pathway
